Source: MetaCyc pathway diagram

Processes:
1. ATP + glu + putrescine => γ-glutamyl-L-putrescine + ADP + phosphate + H+
   catalysed by: PuuA
2. O2 + H2O + γ-glutamyl-L-putrescine => 4-(γ-L-glutamylamino)butanal + ammonium + hydrogen peroxide
   catalysed by: PuuB
3. 4-(γ-L-glutamylamino)butanal + H2O + NAD(P)+ => 4-(γ-L-glutamylamino)butanoate + NAD(P)H + 2 H+
   catalysed by: PuuC
4. H2O + 4-(γ-L-glutamylamino)butanoate => 4-aminobutanoate + glu
   catalysed by: PuuD

Pathway name: putrescine degradation II

Identifier: PWY0-1221
